(S)-allantoin degradation in Burkholderia mallei (strain NCTC 10247)

Class: Nitrogen metabolism

Member: Ureidoglycolate lyase, gene allA (BMA10247_1276), UniProt A3MKP1, EC 4.3.2.3
  (S)-ureidoglycolate = urea + glyoxylate [RHEA:11304]
  Cofactors: Ni(2+)
  Function: Catalyzes the catabolism of the allantoin degradation intermediate (S)-ureidoglycolate, generating urea and glyoxylate. Involved in the utilization of allantoin as nitrogen source.
  Evidence for the pathway: by sequence model
